# Rimonabant Drug Metabolism Action Pathway (SMP0143999, PW145667)

Organism: Homo sapiens
Category: Drug Action

## Compounds and other labels in the diagram
Rimonabant